Reaction: 1,2-Diacyl-sn-glycerol(18:0/22:6(4Z,7Z,10Z,13Z,16Z,19Z)) + H2O = 1-monoacylglycerol (18:0) + (4Z,7Z,10Z,13Z,16Z,19Z)-docosahexaenoate
Not balanced or not checked.

The same reaction in each source database:
- BiGG: H+ + Cervonic acid, C22:6 n-3 + 1-monoacylglycerol (18:0) = H2O H2O + 1,2-Diacyl-sn-glycerol(18:0/22:6(4Z,7Z,10Z,13Z,16Z,19Z))

Names: Diacylglycerol acylhydrolase (18:0/22:6(4Z,7Z,10Z,13Z,16Z,19Z))

Source identifiers: BiGG DAGAH_STC_DHA_c
MetaNetX MNXR155556
